Pathway figure: 9 miRNA target genes within lipid and atherosclerosis pathway
Paper: A miRNA signature linked to high lipoprotein (a) and coronary calcification in familial hypercholesterolaemia. Rafael Escate, et al. Comput Struct Biotechnol J. 2025;27(NA). PMC12481025, F2
Automatic matches of the figure's words to Homo sapiens gene names (unchecked): RAP1A, OLR1, RXRA, CYBA, MAP2K3, CXCL8, MAP2K7, CDC42, IRAK4, TRAF6, EIF2S1, AKT3, APAF1, POU2F3, BCL2L1, MYD88, IL1B, CASP3, ROCK2, PDPK1, CASP8, MAPK1, MAPK14, TLR4, SOD2, CASP9, MIR4486, CYCS, CASP6

Caption: The 9 miRNA target genes within lipid and atherosclerosis pathway. The molecular interactions obtained by STRING (Cytoscape platform) between target genes with ≥ 3 multiple binding sites for the specific miRNAs (miR-1228–5p, miR-1237–5p, miR-1908–5p, miR-3196, miR-3940–5p, miR-4486, miR-6765–5p, miR-6786–5p and miR-6821–5p). Colour pattern in each target gene indicates the binding sites of the miRNAs
